Molybdopterin biosynthesis in Methylobacterium sp. (strain 4-46)

Class: Cofactor biosynthesis

Member: Cyclic pyranopterin monophosphate synthase, gene moaC (M446_5393), UniProt B0U7Z3, EC 4.6.1.17
  (8S)-3',8-cyclo-7,8-dihydroguanosine 5'-triphosphate = cyclic pyranopterin phosphate + diphosphate [RHEA:49580]
  Function: Catalyzes the conversion of (8S)-3',8-cyclo-7,8-dihydroguanosine 5'-triphosphate to cyclic pyranopterin monophosphate (cPMP).
  Evidence for the pathway: by sequence model
